perfluoro-n-nonanoic acid
Oncorhynchus mykiss, Comparative Toxicogenomics Database, MeSH C101816

Perfluoro-n-nonanoic acid results in decreased expression of mRNA:
- A2M, AIF1, AKR1D1, APOH, AT, BMP7, BTD, C3-3, C9, CAT, CATS, CD59, CD80, CFB, CFH, CYP1A1, CYP2P7, F3A, F8, FT, GSTM3, HAAF, HBA1, HBAA1, HGFAC, HPRT1, HPX, KMT2A, LOXE3, LPL, MBL, MBL-1, PCK, PLG, PROC, PYGM, SPARC, TF, TRAF2, UPP1 (PMID 21984479)

Perfluoro-n-nonanoic acid results in increased expression of mRNA:
- CD209, CHUK, COPE, COX3, CTSD, CYC1, ESR1, ESR2, GADD45B, GPX4A, GPX4B, HSP47, IKBE, K6PP, MTB, NFKB1, PABPC1B, PRDX5, PSMB7, PSMB9, RS11, SDHA, SOD1, TBP, TM4SF, TRX, VIG-2, VTG1, WARS1, ZRP (PMID 21984479)

Perfluoro-n-nonanoic acid binds to protein:
- ER (PMID 21163906)
